Organism: Methanothrix thermoacetophila (strain DSM 6194 / JCM 14653 / NBRC 101360 / PT) (Methanosaeta thermophila)

Member: Pyridoxal 5'-phosphate synthase subunit PdxT, gene pdxT (Mthe_0920), UniProt A0B7N4, EC 4.3.3.6, 3.5.1.2
  aldehydo-D-ribose 5-phosphate + D-glyceraldehyde 3-phosphate + L-glutamine = pyridoxal 5'-phosphate + L-glutamate + phosphate + 3 H2O + H(+) [RHEA:31507]
  L-glutamine + H2O = L-glutamate + NH4(+) [RHEA:15889]
  Function: Catalyzes the hydrolysis of glutamine to glutamate and ammonia as part of the biosynthesis of pyridoxal 5'-phosphate. The resulting ammonia molecule is channeled to the active site of PdxS.
  Evidence for the pathway: by sequence model

Pathway: pyridoxal 5'-phosphate biosynthesis (cofactor biosynthesis) in Methanothrix thermoacetophila (strain DSM 6194 / JCM 14653 / NBRC 101360 / PT) (Methanosaeta thermophila).
